Pathway: lipoteichoic acid biosynthesis
Organism: Streptococcus pneumoniae (strain P1031)

Class: Cell wall biogenesis

Member: D-alanine--D-alanyl carrier protein ligase, gene dltA (SPP_2228), UniProt C1CNE9, EC 6.2.1.54
  holo-[D-alanyl-carrier protein] + D-alanine + ATP = D-alanyl-[D-alanyl-carrier protein] + AMP + diphosphate [RHEA:55132]
  Location: Cytoplasm
  Function: Catalyzes the first step in the D-alanylation of lipoteichoic acid (LTA), the activation of D-alanine and its transfer onto the D-alanyl carrier protein (Dcp) DltC. In an ATP-dependent two-step reaction, forms a high energy D-alanyl-AMP intermediate, followed by transfer of the D-alanyl residue as a thiol ester to the phosphopantheinyl prosthetic group of the Dcp. D-alanylation of LTA plays an important role in modulating the properties of the cell wall in Gram-positive bacteria, influencing the net charge of the cell wall.
  Evidence for the pathway: by sequence model
Member: D-alanyl carrier protein, gene dltC (SPP_2226), UniProt C1CNE7
  Location: Cytoplasm
  Function: Carrier protein involved in the D-alanylation of lipoteichoic acid (LTA). The loading of thioester-linked D-alanine onto DltC is catalyzed by D-alanine--D-alanyl carrier protein ligase DltA. The DltC-carried D-alanyl group is further transferred to cell membrane phosphatidylglycerol (PG) by forming an ester bond, probably catalyzed by DltD. D-alanylation of LTA plays an important role in modulating the properties of the cell wall in Gram-positive bacteria, influencing the net charge of the cell wall.
  Evidence for the pathway: by sequence model
